An enzyme

Reaction:
- ATP + a lipid A disaccharide = ADP + a lipid IVA

Reactions in KEGG:
- ATP + Lipid A disaccharide <=> ADP + 2,3,2'3'-Tetrakis(3-hydroxytetradecanoyl)-D-glucosaminyl-1,6-beta-D-glucosamine 1,4'-bisphosphate (R04657)

Substrates:
- ATP; lipid A disaccharide

Products:
- ADP; lipid IVA

Pathways:
- Lipopolysaccharide biosynthesis (map00540)
- Metabolic pathways (map01100)

This enzyme is tetraacyldisaccharide 4'-kinase.
EC 2.7.1.130
Class: Transferases > Transferring phosphorus-containing groups > Phosphotransferases with an alcohol group as acceptor
Systematic name: ATP:2-deoxy-2-{[(3R)-3-hydroxyacyl]amino}-3-O-[(3R)-3-hydroxyacyl]-beta-D-glucopyranosyl-(1->6)-2-deoxy-3-O-[(3R)-3-hydroxyacyl]-2-{[(3R)-3-hydroxyacyl]amino}-1-O-phospho-alpha-D-glucopyranose 4'-O-phosphotransferase
Also called: lpxK (gene name); lipid-A 4'-kinase; ATP:2,2',3,3'-tetrakis[(3R)-3-hydroxytetradecanoyl]-beta-D-glucosaminyl-(1->6)-alpha-D-glucosaminyl-phosphate 4'-O-phosphotransferase

Comment:
- Involved with EC 2.3.1.129 (acyl-[acyl-carrier-protein]---UDP-N-acetylglucosamine O-acyltransferase) and EC 2.4.1.182 (lipid-A-disaccharide synthase) in the biosynthesis of the phosphorylated glycolipid, lipid A, in the outer membrane of Gram-negative bacteria.

Orthologs:
- tetraacyldisaccharide 4'-kinase (lpxK, K00912): Arabidopsis LpxK; E. coli lpxK

History:
- EC 2.7.1.130 created 1990, modified 2021

References:
- Ray BL and Raetz CR. The biosynthesis of gram-negative endotoxin. A novel kinase in Escherichia coli membranes that incorporates the 4'-phosphate of lipid A. J Biol Chem 262:1122-8 (1987) PMID:3027079
- Emptage RP et al. Crystal structure of LpxK, the 4'-kinase of lipid A biosynthesis and atypical P-loop kinase functioning at the membrane interface. Proc Natl Acad Sci U S A 109:12956-61 (2012) PMID:22826246
- Emptage RP et al. Mechanistic characterization of the tetraacyldisaccharide-1-phosphate 4'-kinase LpxK involved in lipid A biosynthesis. Biochemistry 52:2280-90 (2013) PMID:23464738
- Emptage RP et al. Structural basis of lipid binding for the membrane-embedded tetraacyldisaccharide-1-phosphate 4'-kinase LpxK. J Biol Chem 289:24059-68 (2014) PMID:25023290
